# alpha-D-Mannosyl-(1->3)-N-acetyl-alpha-D-glucosaminyl-diphospho-ditrans,octacis-undecaprenol
KEGG compound C21780

Properties:
Formula: C69H115NO17P2
Exact mass: 1291.764
Mol weight: 1292.5954

Reactions:
GDP-mannose + N-Acetyl-D-glucosaminyldiphosphoundecaprenol <=> GDP + alpha-D-Mannosyl-(1->3)-N-acetyl-alpha-D-glucosaminyl-diphospho-ditrans,octacis-undecaprenol (R11937, EC 2.4.1.348)
2 GDP-mannose + alpha-D-Mannosyl-(1->3)-N-acetyl-alpha-D-glucosaminyl-diphospho-ditrans,octacis-undecaprenol <=> 2 GDP + alpha-D-Mannosyl-(1->3)-alpha-D-mannosyl-(1->3)-alpha-D-mannosyl-(1->3)-N-acetyl-alpha-D-glucosaminyl-diphospho-ditrans,octacis-undecaprenol (R11938, EC 2.4.1.349)

Classification:
Lipids > PR  Prenol lipids > PR03 Polyprenols > PR0303 Bactoprenol diphosphates

Cross-references:
PubChem: 354339123
